Subunit: NF2
Organism: Homo sapiens

Complexes listed under this subunit:
1. NF2-WWC1 complex: NF2, WWC1 [CORUM; PMID 20159599]
2. NF2 x2 [PDB; PDB:4zrj, PDB:1h4r, PDB:6cds, PDB:3u8z]